3',4'-dimethoxy-alpha-naphthoflavone
Homo sapiens, Comparative Toxicogenomics Database, MeSH C557505

3',4'-dimethoxy-alpha-naphthoflavone results in decreased expression of mRNA:
- CYP1A1, UGT1A1 (PMID 21127131)

3',4'-dimethoxy-alpha-naphthoflavone binds to protein:
- AHR (PMID 21127131)

Interactions in context:
- 3',4'-dimethoxy-alpha-naphthoflavone binds to and results in decreased activity of AHR protein (PMID 22235307)
- 3',4'-dimethoxy-alpha-naphthoflavone inhibits the reaction [Tetrachlorodibenzodioxin binds to AHR protein] (PMID 22235307)
- 3',4'-dimethoxy-alpha-naphthoflavone inhibits the reaction [Tetrachlorodibenzodioxin results in increased activity of AHR protein] (PMID 21127131)
- [3',4'-dimethoxy-alpha-naphthoflavone results in increased activity of AHR protein] inhibits the reaction [IL1B protein results in increased expression of CD46 mRNA] (PMID 22553215)
- [3',4'-dimethoxy-alpha-naphthoflavone results in increased activity of AHR protein] inhibits the reaction [IL1B protein results in increased expression of CD55 mRNA] (PMID 22553215)
- [3',4'-dimethoxy-alpha-naphthoflavone results in increased activity of AHR protein] inhibits the reaction [IL1B protein results in increased expression of CD55 protein] (PMID 22553215)
- [[3',4'-dimethoxy-alpha-naphthoflavone results in increased activity of AHR protein] which results in decreased expression of CD55 protein] which results in increased expression of C3 protein (PMID 22553215)
- [3',4'-dimethoxy-alpha-naphthoflavone results in increased activity of AHR protein] which results in decreased susceptibility to IL1B protein (PMID 22553215)
- [3',4'-dimethoxy-alpha-naphthoflavone results in increased activity of AHR protein] which results in increased expression of C3 protein modified form (PMID 22553215)
- AHR protein promotes the reaction [3',4'-dimethoxy-alpha-naphthoflavone inhibits the reaction [IL1B protein results in increased expression of C3 mRNA]] (PMID 21127131)
- RELA protein affects the reaction [[3',4'-dimethoxy-alpha-naphthoflavone results in increased activity of AHR protein] inhibits the reaction [IL1B protein results in increased expression of CD55 mRNA]] (PMID 22553215)
- 3',4'-dimethoxy-alpha-naphthoflavone inhibits the reaction [IL1B protein results in increased expression of C1R mRNA] (PMID 21127131)
- 3',4'-dimethoxy-alpha-naphthoflavone inhibits the reaction [IL1B protein results in increased expression of C1S mRNA] (PMID 21127131)
- 3',4'-dimethoxy-alpha-naphthoflavone inhibits the reaction [IL1B protein results in increased expression of C3 mRNA] (PMID 21127131)
- 3',4'-dimethoxy-alpha-naphthoflavone inhibits the reaction [IL1B protein results in increased expression of C3 protein] (PMID 21127131)
- 3',4'-dimethoxy-alpha-naphthoflavone inhibits the reaction [IL1B protein results in increased expression of C4A mRNA] (PMID 21127131)
- 3',4'-dimethoxy-alpha-naphthoflavone inhibits the reaction [Colforsin results in increased expression of CD55 mRNA] (PMID 22553215)
- 3',4'-dimethoxy-alpha-naphthoflavone inhibits the reaction [Estradiol results in increased expression of CTSD mRNA] (PMID 22235307)
- 3',4'-dimethoxy-alpha-naphthoflavone inhibits the reaction [[IL1B protein co-treated with IL6 protein] results in increased expression of SAA1 mRNA] (PMID 21493753)
- 3',4'-dimethoxy-alpha-naphthoflavone inhibits the reaction [IL1B protein results in increased expression of SAA1 mRNA] (PMID 21127131)

Effects on cell and tissue processes:
- [3',4'-dimethoxy-alpha-naphthoflavone results in increased activity of AHR protein] which results in decreased cellular response to interleukin-1, in Cell Line, Tumor (PMID 22553215)
- [3',4'-dimethoxy-alpha-naphthoflavone results in increased activity of AHR protein] which affects regulation of immune response to tumor cell (PMID 22553215)
